MNXR137529: carboxymycobactin-synthesis

Reaction: octanoyl-CoA (MNXM1093479) + (R)-3-hydroxybutanoate (MNXM1104965) + 2 L-lysine (MNXM1364268) + ATP (MNXM3) + 2 NADP(+) (MNXM5) + salicylate (MNXM730078) + 3 O2 (MNXM735438) + L-serine (MNXM737787) = CO2 (MNXM13) + ADP (MNXM40333) + CoA (MNXM727276) + 2 NADPH (MNXM738702) + carboxymycobactin-T--R8-carbon--final-carbon-is-carboxyl-group (MNXM8373) + phosphate (MNXM9) + 5 H2O (WATER)
Not balanced or not checked.
Compounds:
- octanoyl-CoA (MNXM1093479; chebi:57386), C29H46N7O17P3S, charge -4, SMILES CCCCCCCC(=O)SCCNC(=O)CCNC(=O)[C@H](O)C(C)(C)COP(=O)([O-])OP(=O)([O-])OC[C@H]1O[C@@H](N2C=NC3=C2N=CN=C3N)[C@H](O)[C@@H]1OP(=O)([O-])[O-]
- (R)-3-hydroxybutanoate (MNXM1104965; chebi:10983), C4H7O3, charge -1, SMILES C[C@@H](O)CC(=O)[O-]
- L-lysine (MNXM1364268; chebi:32551), C6H15N2O2, charge 1, SMILES [NH3+]CCCC[C@H]([NH3+])C(=O)[O-]
- ATP (MNXM3; chebi:30616), C10H12N5O13P3, charge -4, SMILES NC1=NC=NC2=C1N=CN2[C@@H]1O[C@H](COP(=O)([O-])OP(=O)([O-])OP(=O)([O-])[O-])[C@@H](O)[C@H]1O
- NADP(+) (MNXM5; chebi:58349), C21H25N7O17P3, charge -3, SMILES NC(=O)C1=CC=C[N+]([C@@H]2O[C@H](COP(=O)([O-])OP(=O)([O-])OC[C@H]3O[C@@H](N4C=NC5=C4N=CN=C5N)[C@H](OP(=O)([O-])[O-])[C@@H]3O)[C@@H](O)[C@H]2O)=C1
- salicylate (MNXM730078; chebi:30762), C7H5O3, charge -1, SMILES O=C([O-])C1=C(O)C=CC=C1
- O2 (MNXM735438; chebi:15379), O2, charge 0, SMILES O=O
- L-serine (MNXM737787; chebi:33384), C3H7NO3, charge 0, SMILES [NH3+][C@@H](CO)C(=O)[O-]
- CO2 (MNXM13; chebi:16526), CO2, charge 0, SMILES O=C=O
- ADP (MNXM40333; chebi:456216), C10H12N5O10P2, charge -3, SMILES NC1=NC=NC2=C1N=CN2[C@@H]1O[C@H](COP(=O)([O-])OP(=O)([O-])[O-])[C@@H](O)[C@H]1O
- CoA (MNXM727276; chebi:57287), C21H32N7O16P3S, charge -4, SMILES CC(C)(COP(=O)([O-])OP(=O)([O-])OC[C@H]1O[C@@H](N2C=NC3=C2N=CN=C3N)[C@H](O)[C@@H]1OP(=O)([O-])[O-])[C@@H](O)C(=O)NCCC(=O)NCCS
- NADPH (MNXM738702; chebi:57783), C21H26N7O17P3, charge -4, SMILES NC(=O)C1=CN([C@@H]2O[C@H](COP(=O)([O-])OP(=O)([O-])OC[C@H]3O[C@@H](N4C=NC5=C4N=CN=C5N)[C@H](OP(=O)([O-])[O-])[C@@H]3O)[C@@H](O)[C@H]2O)C=CC1
- carboxymycobactin-T--R8-carbon--final-carbon-is-carboxyl-group (MNXM8373; seedM:cpd16945)
- phosphate (MNXM9; chebi:43474), HO4P, charge -2, SMILES [H]OP(=O)([O-])[O-]
- H2O (WATER; mnx:WATER), H2O, charge 0, SMILES [H]O[H]

The same reaction in each source database:
- ModelSEED rxn13487 (carboxymycobactin-synthesis; MCBTS3): ATP + 2 NADP + 3 O2 + 2 L-Lysine + L-Serine + SALC + (R)-3-Hydroxybutanoate + Octanoyl-CoA = 5 H2O + 2 NADPH + ADP + Phosphate + CoA + CO2 + 4 H+ + carboxymycobactin-T--R8-carbon--final-carbon-is-carboxyl-group
